Probable formate transporter 2 (focB, b2492, UniProt P77733); also called Formate channel 2

Organism: Escherichia coli K-12 MG1655
Location: Cell inner membrane; Multi-pass membrane protein
General function: Involved in transporter activity
Specific function: Involved in the bidirectional transport of formate

Metabolites:
Formic acid; Hydrogen ion

Gene Ontology:
Component: cell part; membrane
Function: transporter activity
Process: establishment of localization; transport

References:
PMID 9278503, PMID 15919996, PMID 16738553, PMID 9205837